LHX3
Type: protein
Organism: Homo sapiens
Identifier: Q9UBR4
Protein name: LIM/homeobox protein Lhx3

Curated causal relations that act on it:
1. CREBBP (Histone lysine acetyltransferase CREBBP) up-regulates the activity of LHX3 by binding.
  Evidence (PMID 10931853; Homo sapiens): Transcription of pituitary alpha-glycoprotein hormone subunit (alpha-GSU) and thyrotropin beta subunit (TSH-beta) genes is stimulated by thyrotropin-releasing hormone (TRH). P-Lim and CBP Act Synergistically in TRH Stimulation of the Human α-GSU Promoter.
2. ROCK2 (Rho-associated protein kinase 2) up-regulates the activity of LHX3 by phosphorylation.
  Evidence (PMID 24071938; Homo sapiens): Rok-α phosphorylates and activates LIM kinase, which in turn phosphorylates and inactivates cofilin.
3. POU4F3 (POU domain, class 4, transcription factor 3) increases the expression of LHX3 by transcriptional regulation.
  Evidence (PMID 17331196; Mus musculus, inner ear): Using oligonucleotide microarrays to generate expression profiles of inner ears of Pou4f3(ddl/ddl) mutant and wild-type mice, we have identified and validated Lhx3, a LIM domain transcription factor, as an in vivo target gene regulated by Pou4f3. Lhx3 is a hair cell-specific gene expressed in all hair cells of the auditory and vestibular system as early as embryonic day 16. The level of Lhx3 mRNA is greatly reduced in the inner ears of embryonic Pou4f3 mutant mice. Our data also show that the expression of Lhx3 is regulated differently in auditory and vestibular hair cells.